Curated chemical-gene interactions, Comparative Toxicogenomics Database
Organism: organism not stated

The compound results in decreased activity of protein:
- DNASE1 (PMID 1384518)

Compound: Nalidixic Acid (MeSH D009268)
